Organism: Arabidopsis thaliana
Source: Gene Ontology annotations (TAIR)

Targets (1):
- CMT3 (Q94F88), chromomethylase 3: target of ubiquitin protein ligase activity, direct assay, PMID 26798133

Protein: JMJ24
Regulator gene: AT1G09060, JmjC domain protein JMJ24
